Organism: Escherichia fergusonii (strain ATCC 35469 / DSM 13698 / CCUG 18766 / IAM 14443 / JCM 21226 / LMG 7866 / NBRC 102419 / NCTC 12128 / CDC 0568-73)

Sub-pathway: CDP-diacylglycerol from sn-glycerol 3-phosphate
Step 1 of 3: Glycerol-3-phosphate acyltransferase, gene plsB (EFER_4132), UniProt B7LL13, EC 2.3.1.15
  sn-glycerol 3-phosphate + an acyl-CoA = a 1-acyl-sn-glycero-3-phosphate + CoA [RHEA:15325]
  Location: Cell inner membrane; Peripheral membrane protein; Cytoplasmic side
  Evidence for the pathway: by sequence model

Pathway: CDP-diacylglycerol biosynthesis (phospholipid metabolism) in Escherichia fergusonii (strain ATCC 35469 / DSM 13698 / CCUG 18766 / IAM 14443 / JCM 21226 / LMG 7866 / NBRC 102419 / NCTC 12128 / CDC 0568-73).
